mezerein
Homo sapiens, Comparative Toxicogenomics Database, MeSH C011309

Mezerein results in increased activity of protein:
- PARP1 (PMID 2120135)

Interactions in context:
- 3-aminobenzamide inhibits the reaction [mezerein results in increased activity of PARP1 protein] (PMID 2120135)
- [bryostatin 1 co-treated with mezerein] results in decreased expression of PRKCA protein (PMID 8892972)
- [bryostatin 1 co-treated with mezerein] results in decreased expression of PRKCB protein (PMID 8892972)
- [bryostatin 1 co-treated with mezerein] results in decreased expression of PRKCB protein alternative form (PMID 8892972)
- [bryostatin 1 co-treated with mezerein] results in decreased expression of PRKCG protein (PMID 8892972)

Effects on cell and tissue processes:
- [bryostatin 1 co-treated with mezerein] promotes the reaction [Cytarabine results in increased apoptotic process], in HL-60 Cells (PMID 8892972)
- bryostatin 1 inhibits the reaction [mezerein results in increased cell differentiation], in HL-60 Cells (PMID 8892972)
- mezerein results in increased cell differentiation, in HL-60 Cells (PMID 8892972)
